Organism: Homo sapiens
Source: CancerGeneCensus, translocation partner

Members (2):
- NUTM2B, NUTM2D

Category: YWHAE